UMP biosynthesis via de novo pathway in Shigella sonnei (strain Ss046)

Class: Pyrimidine metabolism

Sub-pathway: (S)-dihydroorotate from bicarbonate
Step 2 of 3: Aspartate carbamoyltransferase catalytic subunit, gene pyrB (SSON_4426), UniProt Q3YUA6, EC 2.1.3.2
  carbamoyl phosphate + L-aspartate = N-carbamoyl-L-aspartate + phosphate + H(+) [RHEA:20013]
  Function: Catalyzes the condensation of carbamoyl phosphate and aspartate to form carbamoyl aspartate and inorganic phosphate, the committed step in the de novo pyrimidine nucleotide biosynthesis pathway.
  Evidence for the pathway: by sequence model
Step 3 of 3: Dihydroorotase, gene pyrC (SSON_1082), UniProt Q3Z354, EC 3.5.2.3
  (S)-dihydroorotate + H2O = N-carbamoyl-L-aspartate + H(+) [RHEA:24296]
  Cofactors: Zn(2+)
  Evidence for the pathway: by sequence model

Sub-pathway: orotate from (S)-dihydroorotate (quinone route)
Step 1 of 1: Dihydroorotate dehydrogenase (quinone), gene pyrD (SSON_0949), UniProt Q3Z3H6, EC 1.3.5.2
  (S)-dihydroorotate + a quinone = orotate + a quinol [RHEA:30187]
  Cofactors: FMN
  Location: Cell membrane; Peripheral membrane protein
  Evidence for the pathway: by sequence model

Sub-pathway: UMP from orotate
Step 1 of 2: Orotate phosphoribosyltransferase, gene pyrE (SSON_3764), UniProt Q3YW04, EC 2.4.2.10
  orotidine 5'-phosphate + diphosphate = orotate + 5-phospho-alpha-D-ribose 1-diphosphate [RHEA:10380]
  Cofactors: Mg(2+)
  Evidence for the pathway: by sequence model
Step 2 of 2: Orotidine 5'-phosphate decarboxylase, gene pyrF (SSON_1859), UniProt Q3Z131, EC 4.1.1.23
  orotidine 5'-phosphate + H(+) = UMP + CO2 [RHEA:11596]
  Evidence for the pathway: by sequence model
